# quinol:oxygen oxidoreductase (H+-transporting)
KEGG reaction R13247

[Equation]
2 Hydroquinone + Oxygen + 8 H+ <=> 2 Quinone + 2 H2O + 8 H+

[Compounds]
* H2O (C00001, H2O)
* Oxygen (C00007, O2)
* H+ (C00080, H)
* Quinone (C15602)
* Hydroquinone (C15603)

[Enzymes]
* ubiquinol oxidase (H+-transporting) (EC 7.1.1.3)

[Orthologs]
* cytochrome o ubiquinol oxidase subunit II (cyoA, K02297): E. coli cyoA
* cytochrome o ubiquinol oxidase subunit I (cyoB, K02298): E. coli cyoB
